Pathway figure: TBK1 and Innate Immune Signaling
Paper: Targeting TANK-binding kinase 1 (TBK1) in cancer. Or-yam Revach, et al. Expert Opin Ther Targets. ;24(11):1065-1078. PMC7644630, F2
Text mining of the figure suggests these Homo sapiens genes: CGAS, OPTN, TBK1, IRF3, MAVS, TLR3, RELA, TLR4, MYD88, TANK, RIPK1

Caption: In response to invading pathogens, (1) Cytosolic DNA (e.g. viral dsRNA) is recognized by cyclic GMP-AMP synthase (cGAS) which converts ATP and GTP to the second messenger, cyclic GMP- AMP (cGAMP). cGAMP activates STING (TMEM173) promoting recruitment of TBK1. STING promotes activation of TBK1 and subsequent phosphorylation and dimerization of IRF3. Translocation of IRF3 to the nucleus promotes transcription of type I inteferons (IFNα/β). (2) In response to a viral infection, cytosolic ssRNA or dsRNA are recognized by RIG-I like receptors (RLRs) and Toll-like receptor 3 (TLR3). Signals from retinoic acid-inducible gene I (RIG-I, DDX58) and melanoma differentiation-associated protein 5 (MDA5, IFIH1) are transduced through mitochondrial antiviral signaling protein (MAVS; a.k.a. IPS1, VISA, CARDIF) to activation IRF3 and NF-κB signaling through TBK1 and TRAF proteins []. Translocation of K38/K401-polyubiquitinated and pSer172 phosphorylated TBK1 to the Golgi apparatus following RLR or TLR3 stimulation requires the ubiquitin-binding protein optineurin (OPTN) to promote IRF3/IFN type I signaling []. (3) In response to LPS, Toll-like receptor 4 (TLR4) is regulated by two supramolecular organizing complexes (SMOCs), the myddosome (containing MyD88) and the triffosome (containing Trif) []. This pathway can active IRF3 and NF-κB signaling, as well as promote metabolic changes (e.g. regulation of glycolysis). (4) TBK1 (and IKKε) limit cell death following tumor necrosis factor α (TNFα) treatment by promoting the phosphorylation of RIPK1 []. This requires NEMO (IKKγ), the linear-ubiquitin chain assembly complex (LUBAC), and the known TBK1/IKKε interacting proteins NAP1 and TANK. TANK-dependent TBK1 signaling has been shown to promote NF-κB activation [], although the precise role of TBK1 in regulation NF-κB signaling remains unclear.
